rhto: genome-scale metabolic model of Rhodotorula toruloides
Rhodosporidium toruloides-GEM_v1.1.1

The model has 4930 reactions, 3374 metabolites and 926 genes. Metabolites by compartment: cytoplasm 820, endoplasmic reticulum membrane 423, mitochondrion 398, mitochondrial membrane 370, lipid particle 221, cell envelope 212, vacuolar membrane 171, extracellular 158, peroxisome 134, Golgi membrane 126, endoplasmic reticulum 126, nucleus 117, Golgi 57, vacuole 41.

Subsystems (reactions, genes):
- Reactions with no subsystem: 2946, 324
- Biosynthesis of secondary metabolites: 555, 273
- Glycerophospholipid metabolism: 450, 32
- Glycerolipid metabolism: 279, 30
- Biosynthesis of antibiotics: 276, 199
- Phosphatidylinositol signaling system: 211, 19
- Inositol phosphate metabolism: 199, 20
- Exchange and demand reactions: 156, 0
- Biosynthesis of amino acids: 138, 109
- Carbon metabolism: 102, 92
- Fatty acid metabolism: 99, 20
- Peroxisome: 92, 20
- Fatty acid degradation: 91, 26
- Purine metabolism: 85, 53
- Sphingolipid metabolism: 75, 9
- Pyrimidine metabolism: 75, 32
- Steroid biosynthesis: 73, 22
- Gluconeogenesis: 71, 56
- Glycolysis: 71, 56
- Fatty acid degradation (mitochondrial): 71, 80
- Biosynthesis of unsaturated fatty acids: 69, 10
- 2-Oxocarboxylic acid metabolism: 54, 32
- Pyruvate metabolism: 52, 46
- Cysteine and methionine metabolism: 52, 36
- Valine, leucine and isoleucine degradation: 50, 28
- Glycine, serine and threonine metabolism: 49, 42
- Terpenoid backbone biosynthesis: 35, 14
- Fatty acid elongation: 35, 7
- Glyoxylate and dicarboxylate metabolism: 34, 31
- Tyrosine metabolism: 33, 19
- Citrate cycle (TCA cycle): 33, 34
- Aminoacyl-tRNA biosynthesis: 33, 31
- Phenylalanine, tyrosine and tryptophan biosynthesis: 31, 19
- MAPK signaling pathway - yeast: 30, 13
- Alanine, aspartate and glutamate metabolism: 30, 27
- Arginine and proline metabolism: 30, 17
- Autophagy - yeast: 29, 11
- Fatty acid biosynthesis: 28, 8
- Nicotinate and nicotinamide metabolism: 26, 16
- Pantothenate and CoA biosynthesis: 25, 17
- Tryptophan metabolism: 25, 26
- One carbon pool by folate: 25, 18
- Endocytosis: 24, 3
- Propanoate metabolism: 23, 26
- Glutathione metabolism: 23, 23
- Valine, leucine and isoleucine biosynthesis: 22, 12
- Arginine biosynthesis: 22, 16
- Amino sugar and nucleotide sugar metabolism: 22, 28
- Pentose phosphate pathway: 21, 18
- Histidine metabolism: 20, 14
- Starch and sucrose metabolism: 19, 22
- Fructose and mannose metabolism: 19, 19
- Phenylalanine metabolism: 18, 13
- Lysine degradation: 18, 23
- Phagosome: 18, 3
- Sulfur metabolism: 17, 27
- beta-Alanine metabolism: 17, 12
- Phosphonate and phosphinate metabolism: 17, 2
- Lysine biosynthesis: 16, 21
- Pentose and glucuronate interconversions: 16, 14
- Mitophagy - yeast: 16, 1
- AGE-RAGE signaling pathway in diabetic complications: 16, 1
- Porphyrin and chlorophyll metabolism: 14, 15
- Galactose metabolism: 14, 12
- Thiamine metabolism: 13, 9
- Riboflavin metabolism: 12, 10
- Folate biosynthesis: 12, 8
- Oxidative phosphorylation: 12, 23
- Selenocompound metabolism: 11, 11
- Butanoate metabolism: 10, 13
- Ubiquinone and other terpenoid-quinone biosynthesis: 10, 13
- ABC transporters: 10, 2
- Vitamin B6 metabolism: 8, 4
- Autophagy - other: 8, 2
- Caretonoid metabolism: 7, 2
- Synthesis and degradation of ketone bodies: 6, 7
- Glycosylphosphatidylinositol (GPI)-anchor biosynthesis: 5, 5
- Longevity regulating pathway - multiple species: 5, 6
- Meiosis - yeast: 5, 8
- Alkane metabolism: 5, 4
- Biotin metabolism: 4, 4
- Nitrogen metabolism: 4, 4
- C5-Branched dibasic acid metabolism: 3, 3
- Monobactam biosynthesis: 3, 3
- N-Glycan biosynthesis: 3, 3
- RNA degradation: 3, 2
- Taurine and hypotaurine metabolism: 3, 4
- Sesquiterpenoid and triterpenoid biosynthesis: 3, 2
- Transport, extracellular: 3, 4
- Atrazine degradation: 2, 3
- Other types of O-glycan biosynthesis: 2, 7
- Various types of N-glycan biosynthesis: 2, 5
- Carbapenem biosynthesis: 2, 2
- Transport, peroxisome: 2, 3
- Transport between c and erm: 2, 0
- Transport between c and lp: 2, 0
- Transport between c and mm: 2, 0
- Transport between c and ce: 2, 0
- Transport between c and m: 2, 0
- Cell cycle - yeast: 1, 1
- Mannose type O-glycan biosynthesis: 1, 3
- Sulfur relay system: 1, 2

Biomass reaction biomass pseudoreaction: 132.7 ATP + 132.7 H2O + lipid + 0.00099 riboflavin + 0.02 sulphate + 1e-06 heme a + protein + carbohydrate + RNA + DNA => 132.7 ADP + biomass + 132.7 H+ + 132.7 phosphate